# Inpp5d (inositol polyphosphate-5-phosphatase D)

Organism: Mus musculus
Source: PhosphoSitePlus regulatory sites

Modified sites with a known effect (3):
- S441 phosphorylation: QGKTRDDsADYIPHD | domain Exo_endo_phos | function: enzymatic activity, induced | PMID 20810657
- Y918 phosphorylation: NEMINPNyIGMGPFG | function: molecular association, regulation | protein binding: SHC1 (induced); DOK1 (induced) | PMID 11031258; 9099679
- Y1021 phosphorylation: EMFENPLyGSVSSFP | function: molecular association, regulation | protein binding: SHIP (induced); SHC1 (induced); DOK1 (induced) | PMID 11031258; 22182704; 9099679

Protein type: EC 3.1.3.86; Motility/polarity/chemotaxis; Phosphatase, lipid
UniProt: Q9ES52
